Pathway figure: Differential LSEC Signalling in Models of Acute or Chronic Injury
Paper: Sinusoidal Endothelial Cells Direct Traffic at the Intersection of Regeneration and Fibrosis. Robert C. Huebert, et al. Hepatology. ;60(2):754-756. PMC4110160, F1
Automatic matches of the figure's words to Homo sapiens gene names (unchecked): FGFR1, CXCR4, WNT2, HGF

Caption: Differential LSEC Signalling in Models of Acute or Chronic Injury. A. The acute injury model with bolus administration of CCl4 in conjunction with acetaminophen allows liver regeneration to proceed efficiently as predominant CXCR7 signalling promotes Id1-mediated release of paracrine factors such as HGF and Wnt2. B. The chronic injury models of iterative CCl4 or bile duct ligation promote fibrosis as persistent FGFR1 signalling promotes MAPK-mediated CXCR4 activation along with attenuation of the CXCR7/Id1 pathway.
